Stilbene, coumarine and lignin synthesis: reactions of human microbiome metabolites

Source: MiMeDB, the Microbial Metabolites Database

Reactions (main precursor => main product)
cis-beta-D-Glucosyl-2-hydroxycinnamate => Coumaric acid; enzyme: glucosidase, beta, acid 3 (gene/pseudogene); type: beta-d-glucosyl-2-coumarinate glucohydrolase; source VMH